Ortholog: N-glycosylase/DNA lyase
KEGG ortholog K03653
EC: 3.2.2.-, 4.2.99.18

Functional classification
  KEGG Orthology (KO) > Not Included in Pathway or Brite > Unclassified: metabolism > Enzymes with EC numbers
  Enzymes > 4. Lyases > 4.2  Carbon-oxygen lyases > 4.2.99  Other carbon-oxygen lyases > 4.2.99.18  DNA-(apurinic or apyrimidinic site) lyase

Cross-references
  COG: COG1059
